Glycolysis in Helicobacter pylori (strain Shi470)

Class: Carbohydrate degradation

Sub-pathway: D-glyceraldehyde 3-phosphate and glycerone phosphate from D-glucose
Step 2 of 4: Glucose-6-phosphate isomerase, gene pgi (HPSH_06020), UniProt B2UUS4, EC 5.3.1.9
  alpha-D-glucose 6-phosphate = beta-D-fructose 6-phosphate [RHEA:11816]
  Location: Cytoplasm
  Evidence for the pathway: by sequence model

Sub-pathway: D-glyceraldehyde 3-phosphate from glycerone phosphate
Step 1 of 1: Triosephosphate isomerase, gene tpiA (HPSH_00995), UniProt B2US24, EC 5.3.1.1
  D-glyceraldehyde 3-phosphate = dihydroxyacetone phosphate [RHEA:18585]
  Location: Cytoplasm
  Evidence for the pathway: by sequence model

Sub-pathway: pyruvate from D-glyceraldehyde 3-phosphate
Step 4 of 5: Enolase, gene eno (HPSH_00780), UniProt B2URY4, EC 4.2.1.11
  (2R)-2-phosphoglycerate = phosphoenolpyruvate + H2O [RHEA:10164]
  Cofactors: Mg(2+)
  Location: Cytoplasm. Secreted. Cell surface
  Evidence for the pathway: by sequence model
